Pathway figure: STRING v10.0 protein–protein interaction network based on input of 164 proteins of interest
Paper: Identification of learning-induced changes in protein networks in the hippocampi of a mouse model of Alzheimer's disease. E Ferreira, et al. Transl Psychiatry. 2016 Jul;6(7):e849. PMC4969764, Figure 3
Automatic matches of the figure's words to Homo sapiens gene names (unchecked): ARFGAP3, SEC11C, MRPL38, VIPAS39, MRPL40, FAF2, UBXN2B, ATP2B4, WNK1, RPS9, PRPF19, SNW1, CNA1, CCNA1, RIMS1, APBA1, APLP1, TPR, PRNP, GFOD1, PIP4K2B, CRMP1, SRSF10, PRRT2, MYH11, HNRNPF, TAGLN, CARM1, RNF14, HNRNPUL1, PLCH2, PTBP1, ARVCF, RAP1B, AIP, TIAM1, SYDE2

Caption: STRING v10.0 protein–protein interaction network based on input of 164 proteins of interest. Enrichment data were generated using the iTRAQ-identified network of learning-induced changes in proteins differentially expressed in the hippocampus between NonTg and 3 × Tg-AD mice during learning and memory. The database maps input proteins to enrich known pathways based on the following active prediction method criteria: interactions in other existing public databases, experimental data, gene fusion, neighborhood proteins and text mining. Colored nodes indicate input proteins. Stronger association of protein–protein interaction is represented by thicker lines connecting protein nodes. Node size is indicative of amount of protein structure information. Proteins within this interaction network that comprise a network of strong interactions and significantly enrich the major RNA splicing pathway (P<0.001) are Hnrnpa0, Hnrnpf, Hnrnpul1, Srrm1 and Ptbp1. Also within this interaction network are input proteins significantly enriched to RNA translation initiation (P<0.01). These proteins, in part, consist of Eif3h, Eif4b, Rps9 and Rpl30.
